Phenylbutazone
Mus musculus, Comparative Toxicogenomics Database, MeSH D010653

Interactions in context:
- [Phenylbutazone co-treated with Lipopolysaccharides] results in increased secretion of TNF protein (PMID 17328244)

Effects on cell and tissue processes:
- Phenylbutazone results in increased apoptotic cell clearance, in Macrophages, Cell Line (PMID 17328244)
- Phenylbutazone inhibits the reaction [Amino Acids, Peptides, and Proteins results in increased cell population proliferation], in T-Lymphocytes, Cell Line (PMID 17328244)
- Phenylbutazone inhibits the reaction [IL2 protein results in increased cell population proliferation], in T-Lymphocytes, Cell Line (PMID 17328244)
